Caption: Schematic representation of the signaling pathways involved in the TNF-α-induced cPLA2 expression in HPAEpiCs. The mechanisms underlying TNF-α-mediated activation of TNFR1/TRAF2/ASK1/p47phox-dependent NADPH oxidase is required for the expression of cPLA2 in HPAEpiCs. Finally, the activation of ROS/NIK/IKKα/β/NF-κB pathway led to cPLA2 gene transcription and PGE2 release.
Paper: TNF-α-Induced cPLA2 Expression via NADPH Oxidase/Reactive Oxygen Species-Dependent NF-κB Cascade on Human Pulmonary Alveolar Epithelial Cells. Chih-Chung Lin, et al. Front Pharmacol. 2016;7:447. PMC5122718, F7
Pathway figure: Schematic representation of the signaling pathways involved in the TNF-Alpha-induced cPLA2 expression in HPAEpiCs
